OptFlux repository model iMA871: Cardiolipin
Organism: an organism that the file does not name
6 reactions and 5 genes.

1. Glycerol-3-phosphate acyltransferase, EC 2.3.1.15
   0.326 Octadecadienoyl-[acp]_C18H31OSR + 0.232 Hexadecanoyl-[acp] + 0.024 Dodecanoyl-[acp] + 0.017 Tetradecenoyl-[acp]_C14H25OSR + Glycerol 3-phosphate + 0.032 Tetradecanoyl-[acp] + 0.009 Hexadecadienoyl-[acp]_C16H27OSR + 0.027 Hexadecenoyl-[acp]_C16H29OSR + 0.111 Octadecatrienoyl-[acp]_C18H29OSR + 0.081 Octadecanoyl-[acp] + 0.017 Heptadecanoyl-[acp]_C17H33OSR + 0.124 Octadecenoyl-[acp]_C18H33OSR -> Acyl-carrier protein_HSR + 1-acyl-sn-glycerol-3-phosphate used for cardiolipin  (cytoplasm)
   Genes: g188006

2. 1-acylglycerol-3-phosphate acyltransferase, EC 2.3.1.51
   0.326 Octadecadienoyl-[acp]_C18H31OSR + 0.232 Hexadecanoyl-[acp] + 0.024 Dodecanoyl-[acp] + 0.017 Tetradecenoyl-[acp]_C14H25OSR + 0.032 Tetradecanoyl-[acp] + 0.009 Hexadecadienoyl-[acp]_C16H27OSR + 1-acyl-sn-glycerol-3-phosphate used for cardiolipin + 0.027 Hexadecenoyl-[acp]_C16H29OSR + 0.111 Octadecatrienoyl-[acp]_C18H29OSR + 0.081 Octadecanoyl-[acp] + 0.017 Heptadecanoyl-[acp]_C17H33OSR + 0.124 Octadecenoyl-[acp]_C18H33OSR -> Phosphatidate used for cardiolipin + Acyl-carrier protein_HSR  (cytoplasm)
   Genes: g126602

3. Cdp-diacylglycerol synthetase (phosphatidate cytidylyltransferase ), EC 2.7.7.41
   CTP_C9H16N3O14P3 + Phosphatidate used for cardiolipin <-> Cdp-diacylglycerol used for cardiolipin + Pyrophosphate_H4O7P2  (cytoplasm)
   Genes: g181254

4. Cardiolipin synthase/CDP-diacylglycerol-glycerol-3-phosphate 3-phosphatidyltransferase
   Phosphatidylglycerol_C8H13O10PR2 + Cdp-diacylglycerol used for cardiolipin -> CMP_C9H14N3O8P + Cardiolipin_C13H18O17P2R4  (cytoplasm)
   Genes: g126969

5. CDP-diacylglycerol-glycerol-3-phosphate 3-phosphatidyltransferase, EC 2.7.8.5
   Cdp-diacylglycerol used for cardiolipin + Glycerol 3-phosphate -> 3(3-sn-phosphatidyl)-sn-glycerol 1-phosphate used for cardiolipin biosynthesis + CMP_C9H14N3O8P  (cytoplasm)
   Genes: g51030

6. Phosphatidylglycerophosphatase, EC 3.1.3.27
   H2O_H2O + 3(3-sn-phosphatidyl)-sn-glycerol 1-phosphate used for cardiolipin biosynthesis -> Phosphatidylglycerol_C8H13O10PR2 + Orthophosphate_H3O4P  (cytoplasm)

Genes: g188006, g126602, g126969, g181254, g51030